Pathway figure: Pathway of His Biosynthesis in Plants.Abbreviations used for enzyme names in this work are shown in parentheses
Paper: Constitutively High Expression of the Histidine Biosynthetic Pathway Contributes to Nickel Tolerance in Hyperaccumulator Plants. Robert A. Ingle, et al. Plant Cell. 2005 Jul;17(7):2089-2106. PMC1167554, F1

Caption: Pathway of His Biosynthesis in Plants.Abbreviations used for enzyme names in this work are shown in parentheses. 2-OG, 2-oxoglutarate. Modified after and .
